Ice2p inhibits the Nem1-Spo7 phosphatase complex to promote ER membrane biogenesis
GO-CAM causal activity model. Organism: Saccharomyces cerevisiae S288C.

Activities:
1. protein serine/threonine phosphatase inhibitor activity, enabled by ICE2 [PMID 34617598]
   input: CPX-1787 [PMID 34617598]
   occurs in: cortical endoplasmic reticulum [PMID 15585575]
   part of: endoplasmic reticulum membrane biogenesis [PMID 34617598]

Gene products: CPX-1787, ICE2